Equation: 2 (2E,6E)-farnesyl diphosphate = 15-cis-4,4'-diapophytoene + 2 diphosphate
Left side:
- 2 x (2E,6E)-farnesyl diphosphate [2-trans,6-trans-farnesyl diphosphate(3−)]: CHEBI:175763; formula C15H25O7P2, charge -3; SMILES CC(C)=CCC/C(C)=C/CC/C(C)=C/COP(=O)([O-])OP(=O)([O-])[O-]
Right side:
- 15-cis-4,4'-diapophytoene: CHEBI:62738; formula C30H48, charge 0; SMILES CC(C)=CCC/C(C)=C/CC/C(C)=C/C=C\C=C(/C)CC/C=C(\C)CCC=C(C)C
- 2 x diphosphate [diphosphate(3−)]: CHEBI:33019; formula HO7P2, charge -3; SMILES O=P([O-])([O-])OP(=O)([O-])O
Reaction SMILES (left to right): CC(C)=CCC/C(C)=C/CC/C(C)=C/COP(=O)([O-])OP(=O)([O-])[O-].CC(C)=CCC/C(C)=C/CC/C(C)=C/COP(=O)([O-])OP(=O)([O-])[O-]>>CC(C)=CCC/C(C)=C/CC/C(C)=C/C=C\C=C(/C)CC/C=C(\C)CCC=C(C)C.O=P([O-])([O-])OP(=O)([O-])O.O=P([O-])([O-])OP(=O)([O-])O
Status: approved, chemically balanced.

Enzymes curated in Swiss-Prot (11 proteins, 11 organisms):
- Staphylococcus aureus: crtM (A9JQL9; experimental; PMID:18276850)
- Staphylococcus aureus (strain NCTC 8325 / PS 47): crtM (Q2FV59; experimental; PMID:12426357, PMID:16269684)
- Staphylococcus aureus (strain Newman): crtM (O07854; experimental; PMID:8002598)
- Staphylococcus aureus (strain COL): crtM (Q5HCY8; by similarity)
- Staphylococcus aureus (strain MSSA476): crtM (Q6G6B2; by similarity)
- Staphylococcus aureus (strain MW2): crtM (Q8NUQ5; by similarity)
- Staphylococcus aureus (strain Mu50 / ATCC 700699): crtM (Q99R75; by similarity)
- Staphylococcus aureus (strain N315): crtM (Q7A3E1; by similarity)
- Staphylococcus aureus (strain USA300): crtM (Q2FDU5; by similarity)
- Staphylococcus aureus (strain bovine RF122 / ET3-1): crtM (Q2YWE7; by similarity)
- Staphylococcus haemolyticus (strain JCSC1435): crtM (Q4L976; by similarity)

Literature: PMID:18276850, PMID:16269684, PMID:12426357

Enzyme classification: EC 2.5.1.96, 4,4'-diapophytoene synthase
Cross-references: KEGG R07652; MetaCyc RXN-12321
Comment: Multi-step reaction: RHEA:22672 + RHEA:31551.
Rhea entry RHEA:31547.
